NUP58: pathway-derived functional interactions
Reactome functional interaction network. Organism: Homo sapiens.

NUP58 acts on [activation, catalysis, same complex, shared input] KPNB1, RAN.
NUP58 acts on [activation, catalysis] KPNA1.
NUP58 acts on [activation, same complex, shared input] ALYREF, CASC3, EIF4A3, MAGOH, MAGOHB, NCBP1, NCBP2, NXF1, NXF2, NXT1, POLDIP3, RBM8A, RNPS1, SRRM1, UPF3B, XPO1.
NUP58 acts on [activation, shared input] CDC40, CHTOP, DHX38, SARNP, SLU7, SRSF1, SRSF11, SRSF2, SRSF3, SRSF4, SRSF5, SRSF6, SRSF7, SRSF9, THOC1, THOC2, THOC3, THOC5, THOC6, THOC7, U2AF1, U2AF1L4, U2AF2, ZC3H11A.
NUP58 acts on [activation] CPSF1, CPSF2, CPSF3, CPSF4, DDX20, EIF4E, FIP1L1, GEMIN2, GEMIN4, GEMIN5, GEMIN6, GEMIN7, GEMIN8, PHAX, SLBP, SMN1, SNRPB, SNRPD1, SNRPD2, SNRPD3, SNRPE, SNRPF, SNRPG, SNUPN, SYMPK, WDR33.
NUP58 acts on [catalysis, same complex, shared input] RANBP2.
NUP58 acts on [catalysis, same complex] UBE2I.
NUP58 acts on [catalysis, same reaction] KPNA2.
NUP58 acts on [catalysis] AGO2, AURKB, BIRC5, CDCA8, GCK, GCKR, HDAC4, HIKESHI, HNRNPC, HSPA1B, INCENP, IPO8, KPNA3, KPNA4, KPNA5, KPNA7, MDM2, PML, SP100, SUMO1, SUMO2, SUMO3, TOP2A, XPOT.
NUP58 inhibits (-) [inhibition] IRF3, IRF7.
NUP58 is acted on by [catalysis] CCNB1, CCNB2, CDK1, NEK6, NEK9.
NUP58 is functionally linked, without direction, to [same complex, shared input] AAAS, AHCTF1, BANF1, HMGA1, NDC1, NPM1, NUP107, NUP133, NUP153, NUP155, NUP160, NUP188, NUP205, NUP210, NUP214, NUP35, NUP37, NUP42, NUP43, NUP50, NUP54, NUP62, NUP85, NUP88, NUP93, NUP98, POM121, POM121C, PSIP1, RAE1, SEC13, SEH1L, TPR.
NUP58 is functionally linked, without direction, to [same complex] RANGAP1.
NUP58 is functionally linked, without direction, to [same reaction] GLE1, PIAS3.
NUP58 is functionally linked, without direction, to [shared input] DYNC1H1, DYNC1I1, DYNC1I2, DYNC1LI1, DYNC1LI2, DYNLL1, DYNLL2.
NUP58 is inhibited by (-) [inhibition] ISG15.